Tetrahydrofolate biosynthesis in Saimiriine herpesvirus 2 (strain 484-77) (SaHV-2) (Herpesvirus saimiri)

Class: Cofactor biosynthesis

Sub-pathway: 5,6,7,8-tetrahydrofolate from 7,8-dihydrofolate
Step 1 of 1: Viral dihydrofolate reductase, gene DHFR, UniProt P27421, EC 1.5.1.3
  (6S)-5,6,7,8-tetrahydrofolate + NADP(+) = 7,8-dihydrofolate + NADPH + H(+) [RHEA:15009]
  Function: Key enzyme in folate metabolism. Catalyzes an essential reaction for de novo glycine and purine synthesis, and for DNA precursor synthesis (By similarity).
